Organism: Pelotomaculum thermopropionicum (strain DSM 13744 / JCM 10971 / SI)

Sub-pathway: L-histidine from 5-phospho-alpha-D-ribose 1-diphosphate
Step 1 of 9: ATP phosphoribosyltransferase, gene hisG (PTH_0960), UniProt A5D3N6, EC 2.4.2.17
  1-(5-phospho-beta-D-ribosyl)-ATP + diphosphate = 5-phospho-alpha-D-ribose 1-diphosphate + ATP [RHEA:18473]
  Cofactors: Mg(2+)
  Regulation: Feedback inhibited by histidine.
  Location: Cytoplasm
  Evidence for the pathway: by sequence model
Step 2 of 9: Phosphoribosyl-ATP pyrophosphatase, gene hisE (PTH_2530), UniProt A5CZ71, EC 3.6.1.31
  1-(5-phospho-beta-D-ribosyl)-ATP + H2O = 1-(5-phospho-beta-D-ribosyl)-5'-AMP + diphosphate + H(+) [RHEA:22828]
  Location: Cytoplasm
  Evidence for the pathway: by sequence model
Step 3 of 9: Phosphoribosyl-AMP cyclohydrolase, gene hisI (PTH_2531), UniProt A5CZ72, EC 3.5.4.19
  1-(5-phospho-beta-D-ribosyl)-5'-AMP + H2O = 1-(5-phospho-beta-D-ribosyl)-5-[(5-phospho-beta-D-ribosylamino)methylideneamino]imidazole-4-carboxamide [RHEA:20049]
  Cofactors: Mg(2+), Zn(2+)
  Location: Cytoplasm
  Evidence for the pathway: by sequence model
Step 4 of 9: 1-(5-phosphoribosyl)-5-[(5-phosphoribosylamino)methylideneamino] imidazole-4-carboxamide isomerase, gene hisA (PTH_2533), UniProt A5CZ74, EC 5.3.1.16
  1-(5-phospho-beta-D-ribosyl)-5-[(5-phospho-beta-D-ribosylamino)methylideneamino]imidazole-4-carboxamide = 5-[(5-phospho-1-deoxy-D-ribulos-1-ylimino)methylamino]-1-(5-phospho-beta-D-ribosyl)imidazole-4-carboxamide [RHEA:15469]
  Location: Cytoplasm
  Evidence for the pathway: by sequence model
Step 5 of 9: Imidazole glycerol phosphate synthase subunit HisF, gene hisF (PTH_2532), UniProt A5CZ73, EC 4.3.2.10
  5-[(5-phospho-1-deoxy-D-ribulos-1-ylimino)methylamino]-1-(5-phospho-beta-D-ribosyl)imidazole-4-carboxamide + L-glutamine = D-erythro-1-(imidazol-4-yl)glycerol 3-phosphate + 5-amino-1-(5-phospho-beta-D-ribosyl)imidazole-4-carboxamide + L-glutamate + H(+) [RHEA:24793]
  Location: Cytoplasm
  Function: IGPS catalyzes the conversion of PRFAR and glutamine to IGP, AICAR and glutamate. The HisF subunit catalyzes the cyclization activity that produces IGP and AICAR from PRFAR using the ammonia provided by the HisH subunit.
  Evidence for the pathway: by sequence model
Step 6 of 9: Imidazoleglycerol-phosphate dehydratase, gene hisB (PTH_2536), UniProt A5CZ77, EC 4.2.1.19
  D-erythro-1-(imidazol-4-yl)glycerol 3-phosphate = 3-(imidazol-4-yl)-2-oxopropyl phosphate + H2O [RHEA:11040]
  Location: Cytoplasm
  Evidence for the pathway: by sequence model
Step 7 of 9: Histidinol-phosphate aminotransferase, gene hisC (PTH_2537), UniProt A5CZ78, EC 2.6.1.9
  L-histidinol phosphate + 2-oxoglutarate = 3-(imidazol-4-yl)-2-oxopropyl phosphate + L-glutamate [RHEA:23744]
  Cofactors: pyridoxal 5'-phosphate
  Evidence for the pathway: by sequence model

Pathway: L-histidine biosynthesis (amino-acid biosynthesis) in Pelotomaculum thermopropionicum (strain DSM 13744 / JCM 10971 / SI).
